EC 1.14.15.6: cholesterol monooxygenase (side-chain-cleaving) (BRENDA) (part 2 of 3)
Localisation in Bos taurus: mitochondrial inner membrane (integral to membrane) [Hanukoglu 1980, Hanukoglu 1981b, Lambeth 1985]; mitochondrial inner membrane (adrenodoxin reductase and adrenodoxin are peripheral proteins on matrix side of inner membrane, P-450scc is integral membrane protein) [Hanukoglu 1981a, Hanukoglu 1981b]; mitochondrial inner membrane [Wang 1976, Nakajin 1979, Hume 1984, Takemori 1975, Nagahisa 1985, Kashiwagi 1980, Sheets 1983a, Sheets 1983b, Shikita 1973b, Miao 1995, Ahmed 2000, Tsujita 1993]; mitochondrial inner membrane (electron carriers and P-450 liquid-bound within mitochondrion) [Shikita 1973a]; mitochondrial inner membrane (matrix side) [Dhariwal 1989, Schwarz 1996]; cytosol [Warne 1983]; mitochondrial inner membrane (inner membrane) [Warne 1983, Schwarz 1996, Lepesheva 2000, Usanov 2002]; mitochondrion [Chiu 2008, Nguyen 2009, Tuckey 2008a, Tuckey 2008b, Pikuleva 2008, Mast 2011, Kubeil 2016]; membrane [Tuckey 2008b, Kubeil 2016]
Source tissue in Bos taurus: adrenal cortex [Hanukoglu 1980, Hanukoglu 1981a, Hanukoglu 1981b, Wang 1976, Nakajin 1979, Hume 1984, Shikita 1973a, Takemori 1975, Dhariwal 1989, Lambeth 1985, Sheets 1983a, Sheets 1983b, Warne 1983, Shikita 1973b, Miao 1995, Schwarz 1996, Lepesheva 2000, Ahmed 2000, Tsujita 1993, Usanov 2002, Nguyen 2009, Tuckey 2008a, Spivak 2009, Tuckey 2008b]; adrenal gland [Kashiwagi 1980, Headlam 2002, Chiu 2008]; corpus luteum [Kashiwagi 1980]; corpus luteum (primary, from corpora lutea at day 6 to 10 of the estrous cycle, semi-quatitative enzyme expression analysis) [Rekawiecki 2005]; corpus luteum (specific expressionin luteal cells, no expression in endothelial cells lining the blood vessels) [Chiu 2008]; luteal cell [Chiu 2008]; immunohistochemic localization analysis, overview [Chiu 2008]; ovarian follicle (granulosa cell) [Irving-Rodgers 2009]
Variants in Bos taurus: K103Q (decrease of stability) [Lepesheva 2000]; K104Q (dramatic decrease in expression level) [Lepesheva 2000]; K109Q (dramatic changes in folding and heme insertion) [Lepesheva 2000]; K110Q (folding and heme insertion not affected) [Lepesheva 2000]; K145Q [Lepesheva 2000]; K148Q (expression level is not affected, extreme instable and rapid denaturation) [Lepesheva 2000]; K394Q (functional parameters decreased because substitution is close to 405 position, but to much lower extend) [Lepesheva 2000]; K403Q (functional parameters decreased because substitution is close to 405 position, but to much lower extend, shows importance of this residue for electrostatic interaction with negatively charged residues of ferredoxin) [Lepesheva 2000]; K405Q (dramatic loss of activity, shows importance of this residue for electrostatic interaction with negatively charged residues of ferredoxin) [Lepesheva 2000]; site-directed mutagenesis, no evident changes in functional properties for KQ mutants, 103, 110, 145, 394 and 403 with activities between 69 and 86% of wild-type [Lepesheva 2000]; K267Q (participation in electrostatic interaction of P-450scc with adrenodoxin) [Tsujita 1993]; K403Q (participation in electrostatic interaction of P-450scc with adrenodoxin) [Tsujita 1993]; K405Q (participation in electrostatic interaction of P-450scc with adrenodoxin) [Tsujita 1993]; R426Q (participation in electrostatic interaction of P-450scc with adrenodoxin) [Tsujita 1993]; K103Q (expression similar to wild-type, decreased stability or an altered heme or substrate pocket, B'-C loop, no change in interaction of P-450scc and adrenodoxin) [Usanov 2002]; K104Q (decreased expression, B'-C loop, no change in interaction of P-450scc and adrenodoxin) [Usanov 2002]; K109Q (change in folding, thus, an inability of heme to be retained, helix C, no change in interaction of P-450scc and adrenodoxin) [Usanov 2002]; K110Q (expression similar to wild-type, helix C, does not appear to play a role in adrenodoxin binding because it shows no change in interaction of P-450scc and adrenodoxin) [Usanov 2002]; K145Q (expression similar to wild-type, helix D) [Usanov 2002]; K148Q (extremely unstable, helix D) [Usanov 2002]; K338Q (removed from heme group but still very important for interaction with adrenodoxin, K helix) [Usanov 2002]; K342Q (removed from heme group but still very important for interaction with adrenodoxin, K helix) [Usanov 2002]; K394Q (expression similar to wild-type, "meander", involved in the interaction of P-450scc with its electron-transfer partners) [Usanov 2002]
Variants in Bos taurus: K403Q (expression similar to wild-type, located between the meander and the heme-binding region, important role in electrostatic interactions with adrenodoxin, ability to bind adrenodoxin affected to lower extent than K405Q) [Usanov 2002]; K405Q (expression similar to wild-type, 4fold decrease in efficiency of enzymatic reduction by adrenodoxin and adrenodoxin reductase, and a 3.3fold decrease of cholesterol side chain cleavage activity, located between the meander and the heme-binding region, important role in electrostatic interactions with adrenodoxin) [Usanov 2002]; site directed mutagenesis. complex stabilizing salt bridges: K403 of P-450scc with D76 of adrenodoxin, K405 with D72, R426 with E73 and K267 with E47, multiple electrostatic interactions between the negatively charged residues of adrenodoxin and positively charged groups of P-450scc [Usanov 2002]; R425Q (most harmful substitution, L helix, heme-binding region) [Usanov 2002]; R425Q/R426C (double mutant, most harmful substitution) [Usanov 2002]; R425Q/R426Q (double mutant, most harmful substitution) [Usanov 2002]; R426Q (expression similar to wild-type, serious changes in proteine folding and ability to insert and bind heme correctly, unable to catalyze cholesterol side chain cleavage reaction, although it is able to bind cholesterol, L helix, heme-binding region, important role in electrostatic interactions with adrenodoxin) [Usanov 2002]; construction of fusion proteins of enzyme plus adrenodoxin plus adrenodoxin reductase, fusion in order enzyme - adrenodoxin - adrenodoxin reductase gives 30-fold higher enzymatic activity than fusion in same order with human enzyme and 14-fold higher activity than fusion with human enzyme in order adrenodoxin reductase adrenodoxin enzyme. CO-difference spectra do not show the presence of a normally folded enzyme moiety [Nazarov 2003]; construction of a fusion protein consisting of cytochrome P450scc (CYP11A1), adrenodoxin and adrenodoxin reductase including 2A peptide from Picornaviridae which is capable of self-cleavage. Introduction to Escherichia coli leads to a high level of expression but no cleavage. In yeast Saccharomyces cerevisiae, the discrete proteins P450scc-2A, adrenodoxin-2A and adrenodoxin reductase are expressed, with a significant proportion present in a fusion adrenodoxin-2A-adrenodoxin reductase. The enzyme system is catalytically active [Efimova 2017]
Subunits in Bos taurus: x * 60000, SDS-PAGE, molecular weights of bovine P-450 reported: 1 * 46000 and x * 53000 [Wang 1976]; tetramer (4 * 46000, sedimentation equilibrium analysis after guanidine treatment and SDS-PAGE) [Takemori 1975]; 2,4,6,8 * 48000, SDS-PAGE, corpus luteum. x * 46000, x * 60000, x * 53000, x * 52000-53000 adrenal mitochondria [Kashiwagi 1980]; single band, SDS-PAGE [Sheets 1983b]; hexadecamer (16 * 53000, sedimentation equilibrium performed in 6 M guanidine after heating, 16 * 52000, SDS-PAGE. Can also exist in forms of 4 and 8 subunits after treatment with 100 mM potassium phosphate buffer, 7.6, with molecular weights of 200000 and 470000, respectively) [Shikita 1973b]; x * 120000, fusion protein of enzyme plus adrenodoxin reductase plus adrenodoxin [Nazarov 2003]; x * 52000, SDS-PAGE [Chiu 2008]
Molecular weight in Bos taurus: 46000 Da (x * 60000, SDS-PAGE, molecular weights of bovine P-450 reported: 1 * 46000 and x * 53000) [Wang 1976]; 53000 Da (x * 60000, SDS-PAGE, molecular weights of bovine P-450 reported: 1 * 46000 and x * 53000) [Wang 1976]; 60000 Da (x * 60000, SDS-PAGE, molecular weights of bovine P-450 reported: 1 * 46000 and x * 53000) [Wang 1976]; 800000 Da (exclusion chromatography) [Shikita 1973a]; 850000 Da (sedimentation equilibrium analysis) [Shikita 1973a]; 46000 Da (4 * 46000, sedimentation equilibrium analysis after guanidine treatment and SDS-PAGE) [Takemori 1975]; 200000 Da (sedimentation equilibrium analysis) [Takemori 1975]; 46000 Da (2,4,6,8 * 48000, SDS-PAGE, corpus luteum. x * 46000, x * 60000, x * 53000, x * 52000-53000 adrenal mitochondria) [Kashiwagi 1980]; 48000 Da (2,4,6,8 * 48000, SDS-PAGE, corpus luteum. x * 46000, x * 60000, x * 53000, x * 52000-53000 adrenal mitochondria) [Kashiwagi 1980]; 53000 Da (2,4,6,8 * 48000, SDS-PAGE, corpus luteum. x * 46000, x * 60000, x * 53000, x * 52000-53000 adrenal mitochondria) [Kashiwagi 1980]; 60000 Da (2,4,6,8 * 48000, SDS-PAGE, corpus luteum. x * 46000, x * 60000, x * 53000, x * 52000-53000 adrenal mitochondria) [Kashiwagi 1980]; 97000 Da (sedimentation equilibrium) [Kashiwagi 1980]; 100000 Da (native-PAGE, incomplete enzyme or molecular environmental conditions not optimal) [Kashiwagi 1980]; 200000 Da (native-PAGE, lowest single unit with high enzymatic activity) [Kashiwagi 1980]; 220000 Da (corpus luteum) [Kashiwagi 1980]; 225000 Da (sedimentation equilibrium) [Kashiwagi 1980]; 400000 Da (native-PAGE) [Kashiwagi 1980]; 415000 Da (sedimentation equilibrium) [Kashiwagi 1980]; 850000 Da (adrenal mitochondria) [Kashiwagi 1980]; 52000 Da (16 * 53000, sedimentation equilibrium performed in 6 M guanidine after heating, 16 * 52000, SDS-PAGE. Can also exist in forms of 4 and 8 subunits after treatment with 100 mM potassium phosphate buffer, 7.6, with molecular weights of 200000 and 470000, respectively) [Shikita 1973b]; 53000 Da (16 * 53000, sedimentation equilibrium performed in 6 M guanidine after heating, 16 * 52000, SDS-PAGE. Can also exist in forms of 4 and 8 subunits after treatment with 100 mM potassium phosphate buffer, 7.6, with molecular weights of 200000 and 470000, respectively) [Shikita 1973b]; 200000 Da (sedimentation equilibrium performed in 100 mM potassium phosphate buffer, pH 7.6) [Shikita 1973b]; 470000 Da (sedimentation equilibrium performed in 100 mM potassium phosphate buffer, pH 7.6) [Shikita 1973b]
Molecular weight in Bos taurus: 850000 Da [Shikita 1973b]; 120000 Da (x * 120000, fusion protein of enzyme plus adrenodoxin reductase plus adrenodoxin) [Nazarov 2003]; 52000 Da (x * 52000, SDS-PAGE) [Chiu 2008]
pH optimum in Bos taurus: 7.2 (assay at) [Hanukoglu 1980, Hanukoglu 1981b, Dhariwal 1989, Nagahisa 1985, Sheets 1983a, Sheets 1983b, Miao 1995, Tsujita 1993, Usanov 2002]; 7.4 (assay at) [Wang 1976, Hume 1984, Kashiwagi 1980]; 7 (assay at) [Nakajin 1979, Shikita 1973a, Lambeth 1985]; 6.8 (for cholesterol and 20alpha-hydroxycholesterol, 75 mM potassium phosphate buffer) [Shikita 1973a]; 7 (reduction of P-450scc-cholesterol complex by reduced adrenodoxin) [Lambeth 1985]; 7.2 (maximal adrenodoxin-induced absorbance with 0.03 mM cholesterol) [Lambeth 1985]
pH range in Bos taurus: 6-7.5 (less than 50% of maximal activity below and above range) [Shikita 1973a]
Temperature optimum in Bos taurus: 37 °C (assay at) [Hanukoglu 1980, Hanukoglu 1981a, Hanukoglu 1981b, Wang 1976, Hume 1984, Shikita 1973a, Dhariwal 1989, Nagahisa 1985, Kashiwagi 1980, Sheets 1983b, Miao 1995, Schwarz 1996, Ahmed 2000, Tsujita 1993]; 37 °C [Sheets 1983a]
Temperature range in Bos taurus: 15-42 °C (tested in different dimyristoyl-phosphatidylcholine vesicles, breaks in activity at 27-30°C) [Schwarz 1996]
Thermal stability in Bos taurus: increase of complex formation of adrenodoxin and cytochrome P-450scc in absence of cholesterol with decrease of temperature to 6°C, elevated temperature decreases the affinity of P-450scc for cholesterol [Hanukoglu 1981a]
Stability in Bos taurus: glycerol, 50%, stabilizes [Shikita 1973a]; catalase, protects P-450scc against activity loss [Nagahisa 1985]
Storage in Bos taurus: -70°C, mitochondrial pellet, 30-40 mg/ml, 100 mM potassium phosphate, pH 7.3, 0.2 mM EDTA [Hanukoglu 1981a]; 4°C, purified, 50 mM potassium phosphate, pH 7.3, 0.1 mM dithiothreitol, 10% glycerol, stable a few weeks [Hanukoglu 1981a]; purified, 25 mM potassium phosphate, pH 7.3, 0.05 mM EDTA, 0.05 mM dithiothreitol, 0.025 mM deoxycorticosterone, 0.25% Tween 20, 0.25% sodium cholate [Hanukoglu 1981a]; -20°C, 10 mM sodium phosphate buffer, pH 7.4, 0.1 mM EDTA, 20% glycerol, stable for months [Wang 1976]; -20°C, mitochondrial precipitate, 10 mM sodium phosphate buffer, pH 7.4, 0.1 mM EDTA [Wang 1976]; -20°C, purified, 10 mM sodium phosphate buffer, pH 7.4, 0.1 mM EDTA, 20% glycerol, for months without loss of P-450 activity [Wang 1976]; -20°C, 50% glycerol, for months [Nakajin 1979]; -20°C, 50 mM potassium phosphate buffer, pH 7.0, 50% glycerol, 3 months [Shikita 1973a]; 5°C, 50 mM potassium phosphate buffer, pH 7.0, without glycerol, 21-43% decrease of activity within 30 days, completely lost in 4 months [Shikita 1973a]; -80°C, 50 mM potassium phosphate buffer, pH 7.0, 0.1 mM EDTA, 0.1 mM dithiothreitol, 0.01% cholate, a few days without substantial loss of activity [Takemori 1975]; 0°C on ice, purified, 20 mM potassium phosphate buffer, pH 7.4, 20% glycerol, v/v, 0.1 mM EDTA, 0.1 mM dithioerythritol, 0.01% Emulgen 911, 3 weeks, without substantial loss of activity [Kashiwagi 1980]
Organic solvents in Bos taurus: Glycerol (induces sigmoidal low-spin response of otherwise high-spin spectrum, weakens adrenodoxin binding, inhibitory effect being substrate dependent) [Headlam 2002]
Crystal structure in Bos taurus: CYP11A1 in complex with (22R)-22-hydroxycholesterol, sitting drop vapour diffusion methdo, mixing of 0.001 ml of 23 mg/ml protein in 50 mM potassium phosphate, pH 7.2, 20% glycerol, 0.1 M NaCl, 0.1% octyl pentaethylene glycol ether, 1 mM EDTA, and 0.05 mM (22R)-22-hydroxycholesterol, with 0.001 ml of precipitant solution containing 14% PEG 1000, 20% glycerol, 12% JEFFAMINE ED-2001, 0.1 M MES, pH 7.0, and 10% isopropyl alcohol, 18°C, overnight, X-ray diffraction structure determination and analysis at 2.8 A resolution, molecular replacement using rat mitochondrial CYP24A1 [Mast 2011]
Cloning in Bos taurus: mutants and wild-type expressed in Escherichia coli [Lepesheva 2000, Usanov 2002]; expression of His-tagged enzyme in Escherichia coli strain BL21(DE3) [Chiu 2008]; Nicotiana tabacum plants expressing CYP11A1 cDNA [Spivak 2009]; heterologous expression in Escherichia coli [Pikuleva 2008]; recombinant expression of C-terminally His4-tagged CYP11A1 [Mast 2011]; expression in Escherichia coli and Saccharomyces cerevisiae [Efimova 2017]
Purification in Bos taurus: affinity chromatography [Hanukoglu 1980]; ammonium sulfate fractioning, aniline-Sepharose, adrenodoxin-Separose [Hanukoglu 1981a]; DEAE-cellulose, adrenodoxin-Sepharose [Hanukoglu 1981b, Dhariwal 1989]; cholate extraction, pyrophosphate treatment, affinity chromatography [Wang 1976, Nakajin 1979]; iso-octane and ammonium sulfate fractionating, gel filtration [Hume 1984]; cholic acid extraction, ammonium sulfate precipitation, DEAE-cellulose, hydroxylapatite and gel filtration [Shikita 1973a, Shikita 1973b]; ammonium sulfate precipitation, affinity chromatography [Takemori 1975, Dhariwal 1989]; several ion exchange and heptyl-Sepharose hydrophobic chromatography [Kashiwagi 1980]; column chromatography, gel filtration [Warne 1983]; precipitation with polyethylene glycol, affinity chromatography [Lepesheva 2000, Usanov 2002]; recombinant His-tagged enzyme from Escherichia coli strain BL21(DE3) by nickel affinity chromatography [Chiu 2008]; recombinant C-terminally His4-tagged CYP11A1 by anion exchange, nickel affinity, hydroxylapatite, adrenodoxin affinity chromatography, and gel filtration [Mast 2011]
Application in Bos taurus: medicine (treatment of certain hormone-related pathologies) [Miao 1995]; drug development (the vitamin D3 derivatives produced by the action of P450scc are good candidates for use in the therapy of hyperproliferative disorders) [Tuckey 2008a]; analysis (examination of protein-membrane interactions between P450scc and its redox partners on 1,2-dimyristoyl-sn-glycero-3-phosphocholine membranes containing cholesterol (20%), using a quartz crystal microbalance with dissipation monitoring) [Kubeil 2016]; synthesis (construction of a fusion protein consisting of cytochrome P450scc (CYP11A1), adrenodoxin and adrenodoxin reductase including 2A peptide from Picornaviridae which is capable of self-cleavage. Introduction to Escherichia coli leads to a high level of expression but no cleavage. In yeast Saccharomyces cerevisiae, the discrete proteins P450scc-2A, adrenodoxin-2A and adrenodoxin reductase are expressed, with a significant proportion present in a fusion adrenodoxin-2A-adrenodoxin reductase. The enzyme system is catalytically active) [Efimova 2017]
Names used in Bos taurus: cytochrome P450 cholesterol side chain cleavage [Rekawiecki 2005]; P450scc [Rekawiecki 2005, Chiu 2008, Nguyen 2009, Kubeil 2016]; P450 cholesterol side-chain cleavage enzyme [Chiu 2008]; CYP11A1 [Nguyen 2009, Tuckey 2008a, Spivak 2009, Tuckey 2008b, Pikuleva 2008, Irving-Rodgers 2009, Mast 2011]; cytochrome P450scc [Nguyen 2009, Tuckey 2008a, Spivak 2009, Tuckey 2008b]; cholesterol hydroxylase [Pikuleva 2008]; cholesterol side-chain cleavage enzyme [Irving-Rodgers 2009]; cholesterol side chain cleavage enzyme [Mast 2011]; cytochrome P450 11A1 [Mast 2011]; P450 11A1 [Mast 2011]

Protein in Homo sapiens: studied in [Abd-Elaziz 2005, Tuckey 2002, Pikuleva 2006, Teplyuk 2009, Slominski 2010, Schiffler 2011]; fusion protein with adrenodoxin and/or adrenodoxin reductase [Nazarov 2003]; gene CYP11A1 [Hsu 2006]; CYP11A1 (P05108) (gene CYP11A1) [Kim 2008]; CYP11A1 (P05108) [Davydov 2015]
Natural substrates and products in Homo sapiens: cholesterol + reduced ferredoxin + O2 -> pregnenolone + 4-methylpentanal + oxidized ferredoxin (the catalyzed reaction is not the rate-limiting step in steroidogenesis except in placenta which lacks the steroidogenic acute regulatory protein, overview, enzyme deficiency by mutations leads to severe disorders, overview) [Pikuleva 2006]; cholesterol + reduced adrenal ferredoxin + O2 -> pregnenolone + 4-methylpentanal + oxidized adrenal ferredoxin (first and rate-limiting enzyme in adrenal steroidogenesis) [Hsu 2006]; leptin interferes with adrenocorticotropin/cAMP signaling, possibly through a janus kinase 2-phosphatidylinositol 3-kinase/akt-phosphodiesterase 3-cAMP pathway, to down-regulate cholesterol side-chain cleavage cytochrome P450 enzyme in human adrenocortical NCI-H295 cell line, mechanism, overview [Hsu 2006]; cholesterol + reduced adrenal ferredoxin + O2 -> pregnenolone + 4-methylpentanal + oxidized adrenal ferredoxin [Kim 2008]; cytochrome P450scc metabolizes vitamin D3 to 20-hydroxyvitamin D3 and 20,23-dihydroxyvitamin D3, as well as 1-hydroxyvitamin D3 to 1alpha,20-dihydroxyvitamin D3. It also cleaves the side chain of 7-dehydrocholesterol producing 7-dehydropregnenolone, which can be transformed to 20-hydroxy-7-dehydropregnenolone [Slominski 2010]; cholesterol + 6 reduced adrenodoxin + 3 O2 -> pregnenolone + 4-methylpentanal + 6 oxidized adrenodoxin + 4 H2O (overall reaction) [Schiffler 2011]
Substrates and products in Homo sapiens: 22(R)-hydroxycholesterol + reduced adrenodoxin + O2 -> pregnenolone + oxidized adrenodoxin + H2O [Nazarov 2003]; cholesterol + reduced ferredoxin + O2 -> pregnenolone + 4-methylpentanal + oxidized ferredoxin (the enzyme is a cytochrome P450 enzyme, the enzyme structure possesses a substrate access channel, which is responsible for regioselectivity of the enzyme together with residue F202) [Pikuleva 2006]; cholesterol + reduced adrenal ferredoxin + O2 -> pregnenolone + 4-methylpentanal + oxidized adrenal ferredoxin [Hsu 2006]; cholesterol + 6 reduced adrenodoxin mutant S112W + 3 O2 -> pregnenolone + 4-methylpentanal + 6 oxidized adrenodoxin mutant S112W + 4 H2O (overall reaction, adrenodoxin mutant S112W gives a 14fold higher catalytic efficiency compared to wild-type adrenodoxin) [Schiffler 2011]; (20R,22R)-20,22-dihydroxy-cholesterol + 2 reduced adrenodoxin + O2 -> pregnenolone + 4-methylpentanal + 2 oxidized adrenodoxin + 2 H2O [Davydov 2015]; (22R)-22-hydroxycholesterol + 2 reduced adrenodoxin + O2 -> (20R,22R)-20,22-dihydroxycholesterol + 2 oxidized adrenodoxin + H2O [Davydov 2015]; compound I, i.e. ferryl porphyrin pi-cation radical, is the active species in each of the three sequential monooxygenation reactions by which P450scc catalytically converts Ch to pregnenolone [Davydov 2015]
Cofactors in Homo sapiens: cytochrome P450 [Nazarov 2003, Kim 2008, Schiffler 2011]; Ferredoxin [Pikuleva 2006]; Iron (the enzyme is a cytochrome P450 enzyme) [Pikuleva 2006]; reduced adrenal ferredoxin [Hsu 2006, Kim 2008]; adrenodoxin (i.e. Adx , mechanism of the redox partner interactions, role of adrenodoxin electrostatic contributions, overview. Contruction of an Adx mutant lacking the C-terminal amino acids 113-128 and bearing a S112W point mutation, the mutant shows increased effciency towards CYP11A1-dependent cholesterol conversion. The complex between AdxS112W and CYP11A1 is about 4fold stronger than the respective complex with wild-type Adx, stopped flow kinetics, overview) [Schiffler 2011]; heme (compound I, i.e. ferryl porphyrin pi-cation radical, is the active species in each of the three sequential monooxygenation reactions by which P450scc catalytically converts Ch to pregnenolone) [Davydov 2015]
Metals and ions in Homo sapiens: Fe2+ (a cytochrome P450 enzyme) [Kim 2008]
Activators (+) in Homo sapiens: Runx2 (activation of CYP11A1 by the osteogenic transcription factor Runx2 may contribute to attenuation of osteoblast growth. Runx2 binds to the CYP11A1 gene promoter, CYP11A1 is a direct target of Runx2) [Teplyuk 2009]
Inhibitors (-) in Homo sapiens: leptin interferes with adrenocorticotropin/cAMP signaling, possibly through a janus kinase 2-phosphatidylinositol 3-kinase/akt-phosphodiesterase 3-cAMP pathway, to down-regulate the enzyme in NCI-H295 cells, leptin negatively controls ACTH/cholera toxin-induced CYP11A1 promoter activity to inhibit P450scc expression, mechanism, overview [Hsu 2006]
KM in Homo sapiens: decrease in concentration of adrenodoxin reductase causes a decrease in Km-values for cholesterol and adrenodoxin, in mitochondria, cholesterol is near-saturating for enzyme activity due to low and rate-limiting concentration of adrenodoxin reductase present [Tuckey 2002]
Function in Homo sapiens: metabolism (CYP11A1 is a Runx2-responsive gene and may represent an integral component of a biological program that is controlled by Runx2 to regulate enzymes mediating sterol/steroid metabolism) [Teplyuk 2009]; physiological function (cytochrome P450scc metabolizes vitamin D3 to 20-hydroxyvitamin D3 and 20,23-dihydroxyvitamin D3, as well as 1-hydroxyvitamin D3 to 1alpha,20-dihydroxyvitamin D3. It also cleaves the side chain of 7-dehydrocholesterol producing 7-dehydropregnenolone, which can be transformed to 20-hydroxy-7-dehydropregnenolone. The secosteroids inhibit proliferation and induce erythroid differentiation of diverse leukemic cells, and are only slightly less potent than 1,25-dihydroxy-vitamin D3, but show no or lower calcemic activity compared to 1,25-dihydroxy-vitamin D3, molecular modeling, overview) [Slominski 2010]
Expression in Homo sapiens: up-regulated (CYP11A1 expression is induced by Runx2in osteoblasts) [Teplyuk 2009]
Localisation in Homo sapiens: cytoplasm [Abd-Elaziz 2005]; mitochondrion [Tuckey 2002, Kim 2008]; mitochondrial inner membrane (membrane topology, overview) [Pikuleva 2006]
Source tissue in Homo sapiens: carcinoma cell (epithelial ovarian carcinoma) [Abd-Elaziz 2005]; placenta [Tuckey 2002, Pikuleva 2006]; adrenal gland [Pikuleva 2006]; brain [Pikuleva 2006]; the enzyme is expressed mainly in steroidogenic tissue [Pikuleva 2006]; ovary [Pikuleva 2006]; testis [Pikuleva 2006]; NCI-H295 cell (adrenocortical cell line) [Hsu 2006]; MDA-MB-231 cell (breast cancer cell, expresses both the 55-kDa isoform and the 32-kDa truncated isoform of CYP11A1) [Teplyuk 2009]; expression of the 32-kDa truncated isoform of CYP11A1 in HOB-04T8 cells [Teplyuk 2009]; osteoblast [Teplyuk 2009]
Variants in Homo sapiens: construction of fusion proteins of enzyme plus adrenodoxin plus adrenodoxin reductase, fusion in order bovine enzyme - adrenodoxin - adrenodoxin reductase gives 30-fold higher enzymatic activity than fusion in same order with human enzyme and 14-fold higher activity than fusion with human enzyme in order adrenodoxin reductase adrenodoxin enzyme. Dimers of enzyme with adrenodoxin in order enzyme adrenodoxin or adrenodoxin enzyme show minimal side chain cleavage activity. CO difference spectra reveal a denatured cytochrome P450 in dimer fusion proteins [Nazarov 2003]; mutation of a cysteine residue in the F-G loop leads to altered membrane interaction and activity [Pikuleva 2006]; c835delA (a naturally occuring CYP11A1 frameshift mutation, heterozygous mutant, phenotype, overview) [Kim 2008]; L141W (a naturally occuring CYP11A1 missense mutation, heterozygous mutant, phenotype, overview) [Kim 2008]; mutation of CYP11A1 leads to individuals with 46,XY disorders of sex development and primary adrenal failure, identification of P450scc mutations in children, analysis of genotype/phenotype correlations, overview [Kim 2008]; V415E (a naturally occuring CYP11A1 missense mutation, heterozygous mutant, phenotype, overview) [Kim 2008]
Subunits in Homo sapiens: x * 120000, fusion protein of enzyme plus adrenodoxin reductase plus adrenodoxin [Nazarov 2003]; the enzyme structure possesses a substrate access channel, the F-G loop is a membrane-interacting area [Pikuleva 2006]
Molecular weight in Homo sapiens: 120000 Da (x * 120000, fusion protein of enzyme plus adrenodoxin reductase plus adrenodoxin) [Nazarov 2003]; 32000 Da (truncated form, Western blot analysis) [Teplyuk 2009]; 55000 Da (full-length form, Western blot analysis) [Teplyuk 2009]
pH optimum in Homo sapiens: 7.3 (assay at) [Schiffler 2011]
Temperature optimum in Homo sapiens: 37 °C (assay at) [Schiffler 2011]
Cloning in Homo sapiens: gene CYP11A1, DNA and amino acid sequence determination of wild-type and mutant enzymes, expression in HeLa cells and COS-1 cells, functional studies of P450scc RNA splicing [Kim 2008]; expressed from pCMV-SPORT6 vector [Teplyuk 2009]
Application in Homo sapiens: medicine (significant inversed statistical correlation of enzyme immunoreactivity with residual size of tumor in epithelial ovarian carcinoma, but correlation is not an independent prognostic value) [Abd-Elaziz 2005]

References:
[Hanukoglu 1980] Hanukoglu, I.; Jefcoate, C.R. Mitochondrial cytochrome P-450sec. Mechanism of electron transport by adrenodoxin (1980), J. Biol. Chem., 255, 3057-3061.
[Hanukoglu 1981a] Hanukoglu, I.; Spitsberg, V.; Bumpus, J.A.; Dus, K.M.; Jefcoate, C.R. Adrenal mitochondrial cytochrome P-450scc. Cholesterol and adrenodoxin interactions at equilibrium and during turnover (1981), J. Biol. Chem., 256, 4321-4328.
[Hanukoglu 1981b] Hanukoglu, I.; Privalle, C.T.; Jefcoate, C.R. Mechanisms of ionic activation of adrenal mitochondrial cytochromes P-450scc and P-45011beta (1981), J. Biol. Chem., 256, 4329-4335.
[Wang 1976] Wang, H.P.; Kimura, T. Purification and characterization of adrenal cortex mitochondrial cytochrome P-450 specific for cholesterol side chain cleavage activity (1976), J. Biol. Chem., 251, 6068-6074.
[Nakajin 1979] Nakajin, S.; Ishii, Y.; Shinoda, M. Binding of Triton X-100 to purified cytochrome P-450scc and enhancement of the cholesterol side chain cleavage activity (1979), Biochem. Biophys. Res. Commun., 87, 524-531.
[Hume 1984] Hume, R.; Kelly, R.W.; Taylor, P.L.; Boyd, G.S. The catalytic cycle of cytochrome P-450scc and intermediates in the conversion of cholesterol to pregnenolone (1984), Eur. J. Biochem., 140, 583-591.
[Shikita 1973a] Shikita, M.; Hall, P.F. Cytochrome P-450 from bovine adrenocortical mitochondria: an enzyme for the side chain cleavage of cholesterol. I. Purification and properties (1973), J. Biol. Chem., 248, 5598-5604.
[Takemori 1975] Takemori, S.; Sukara, K.; Hashimoto, K.; Hashimoto, M.; Sato, H.; Gomi, T.; Katagiri, M. Purification of cytochrome P-450 from bovine adrenocortical mitochondria by an aniline-Sepharose and the properties (1975), Biochem. Biophys. Res. Commun., 63, 588-593.
[Dhariwal 1989] Dhariwal, M.S.; Jefcoate, C.R. Cholesterol metabolism by purified cytochrome P-450scc is highly stimulated by octyl glucoside and stearic acid exclusively in large unilamellar phospholipid vesicles (1989), Biochemistry, 28, 8397-8402.
[Lambeth 1985] Lambeth, J.D.; Kriengsiri, S. Cytochrome P-450scc-adrenodoxin interactions. Ionic effects on binding, and regulation of cytochrome reduction by bound steroid substrates (1985), J. Biol. Chem., 260, 8810-8816.
[Nagahisa 1985] Nagahisa, A.; Foo, T.; Gut, M.; Orme-Johnson, W.H. Competitive inhibition of cytochrome P-450scc by (22R)- and (22S)-22-aminocholesterol. Side-chain stereochemical requirements for C-22 amine coordination to the active-site heme (1985), J. Biol. Chem., 260, 846-851.
[Kashiwagi 1980] Kashiwagi, K.; Dafeldecker, W.P.; Salhanick, H.A. Purification and characterization of mitochondrial cytochrome P-450 associated with cholesterol side chain cleavage from bovine corpus luteum (1980), J. Biol. Chem., 255, 2606-2611.
[Sheets 1983a] Sheets, J.J.; Vickery, L.E. Active site-directed inhibitors of cytochrome P-450scc. Structural and mechanistic implications of a side chain-substituted series of amino-steroids (1983), J. Biol. Chem., 258, 11446-11452.
[Sheets 1983b] Sheets, J.J.; Vickery, L.E. C-22-Substituted steroid derivatives as substrate analogues and inhibitors of cytochrome P-450scc (1983), J. Biol. Chem., 258, 1720-1725.
[Warne 1983] Warne, P.A.; Greenfield, N.J.; Lieberman, S. Modulation of the kinetics of cholesterol side-chain cleavage by an activator and by an inhibitor isolated from the cytosol of the cortex of bovine adrenals (1983), Proc. Natl. Acad. Sci. USA, 80, 1877-1881.
[Shikita 1973b] Shikita, M.; Hall, P.F. Cytochrome P-450 from bovine adrenocortical mitochondria: an enzyme for the side chain cleavage of cholesterol. II. Subunit structure (1973), J. Biol. Chem., 248, 5605-5609.
[Miao 1995] Miao, E.; Joardar, S.; Zuo, C.; Cloutier, N.J.; Nagahisa, A.; Byon, C.; Wilson, S.R.; Orme-Johnson, W.H. Cytochrome P-450scc-mediated oxidation of (20S)-22-thiacholesterol: Characterization of mechanism-based inhibition (1995), Biochemistry, 34, 8415-8421.
[Schwarz 1996] Schwarz, D.; Kisselev, P.; Wessel, R.; Jueptner, O.; Schmid, R.D. alpha-Branched 1,2-diacyl phosphatidylcholines as effectors of activity of cytochrome P450SCC (CYP11A1). Modeling the structure of the fatty acyl chain region of cardiolipin (1996), J. Biol. Chem., 271, 12840-12846.
[Lepesheva 2000] Lepesheva, G.I.; Azeva, T.N.; Strushkevich, N.V.; Gilep, A.A.; Usanov, S.A. Site-directed mutagenesis of cytochrome P450scc (CYP11A1). Effect of lysine residue substitution on its structural and functional properties (2000), Biochemistry (Moscow), 65, 1409-1418.
[Ahmed 2000] Ahmed, S. The use of the novel substrate-heme complex approach in the derivation of a representation of the active site of the enzyme cholesterol side chain cleavage (2000), Biochem. Biophys. Res. Commun., 274, 821-824.
[Tsujita 1993] Tsujita, M.; Ichikawa, Y. Substrate-binding region of cytochrome P-450scc (P-450 XIA1). Identification and primary structure of the cholesterol binding region in cytochrome P-450scc (1993), Biochim. Biophys. Acta, 1161, 124-130.
[Usanov 2002] Usanov, S.A.; Graham, S.E.; Lepesheva, G.I.; Azeva, T.N.; Strushkevich, N.V.; Gilep, A.A.; Estabrook, R.W.; Peterson, J. Probing the interaction of bovine cytochrome P450scc (CYP11A1) with adrenodoxin: evaluating site-directed mutations by molecular modeling (2002), Biochemistry, 41, 8310-8320.
[Headlam 2002] Headlam, M.J.; Tuckey, R.C. The effect of glycerol on cytochrome P450scc (CYP11A1) spin state, activity, and hydration (2002), Arch. Biochem. Biophys., 407, 95-102.
[Abd-Elaziz 2005] Abd-Elaziz, M.; Moriya, T.; Akahira, J.; Suzuki, T.; Sasano, H. StAR and progesterone producing enzymes (3beta-hydroxysteroid dehydrogenase and cholesterol side-chain cleavage cytochromes P450) in human epithelial ovarian carcinoma: immunohistochemical and real-time PCR studies (2005), Cancer Sci., 96, 232-239.
[Nazarov 2003] Nazarov, P.A.; Drutsa, V.L.; Miller, W.L.; Shkumatov, V.M.; Luzikov, V.N.; Novikova, L.A. Formation and functioning of fused cholesterol side-chain cleavage enzymes (2003), DNA Cell Biol., 22, 243-252.
[Tuckey 2002] Tuckey, R.C.; Headlam, M.J. Placental cytochrome P450scc (CYP11A1): comparison of catalytic properties between conditions of limiting and saturating adrenodoxin reductase (2002), J. Steroid Biochem. Mol. Biol., 81, 153-158.
[Pikuleva 2006] Pikuleva, I.A. Cholesterol-metabolizing cytochromes P450 (2006), Drug Metab. Dispos., 34, 513-520.
[Hsu 2006] Hsu, H.T.; Chang, Y.C.; Chiu, Y.N.; Liu, C.L.; Chang, K.J.; Guo, I.C. Leptin interferes with adrenocorticotropin/3',5'-cyclic adenosine monophosphate (cAMP) signaling, possibly through a janus kinase 2-phosphatidylinositol 3-kinase/akt-phosphodiesterase 3-cAMP pathway, to down-regulate cholesterol side-chain cleavage cytochrome P450 enzyme in human adrenocortical NCI-H295 cell line (2006), J. Clin. Endocrinol. Metab., 91, :2761-2769.
[Rekawiecki 2005] Rekawiecki, R.; Nomik, M.; Kotwica, J. Stimulatory effect of LH, PGE2 and progesterone on StAR protein, cytochrome P450 cholesterol side chain cleavage and 3beta hydroxysteroid dehydrogenase gene expression in bovine luteal cells (2005), Prostaglandins other Lipid Mediat., 78, 169-184.
[Kim 2008] Kim, C.J.; Lin, L.; Huang, N.; Quigley, C.A.; AvRuskin, T.W.; Achermann, J.C.; Miller, W.L. Severe combined adrenal and gonadal deficiency caused by novel mutations in the cholesterol side chain cleavage enzyme, P450scc (2008), J. Clin. Endocrinol. Metab., 93, 696-702.
[Chiu 2008] Chiu, C.H.; Wei, H.W.; Wu, L.S. Generation and utilization of P450 cholesterol side-chain cleavage enzyme and 3beta-hydroxysteroid dehydrogenase antibodies for universal detection (2008), J. Immunoassay Immunochem., 29, 152-160.
[Nguyen 2009] Nguyen, M.N.; Slominski, A.; Li, W.; Ng, Y.R.; Tuckey, R.C. Metabolism of vitamin d2 to 17,20,24-trihydroxyvitamin d2 by cytochrome p450scc (CYP11A1) (2009), Drug Metab. Dispos., 37, 761-767.
[Tuckey 2008a] Tuckey, R.C.; Li, W.; Zjawiony, J.K.; Zmijewski, M.A.; Nguyen, M.N.; Sweatman, T.; Miller, D.; Slominski, A. Pathways and products for the metabolism of vitamin D3 by cytochrome P450scc (2008), FEBS J., 275, 2585-2596.
[Spivak 2009] Spivak, S.; Berdichevets, I.; Iarmolinskiǐ, D.; Maneshina, T.; Shpakovskiǐ, G.; Kartel, N. Construction and characteristics of transgenic tobacco Nicotiana tabacum L. plants expressing CYP11A1 cDNA encoding cytochrome P450scc (2009), Genetika, 45, 1217-1224.
[Tuckey 2008b] Tuckey, R.C.; Nguyen, M.N.; Slominski, A. Kinetics of vitamin D3 metabolism by cytochrome P450scc (CYP11A1) in phospholipid vesicles and cyclodextrin (2008), Int. J. Biochem. Cell Biol., 40, 2619-2626.
[Pikuleva 2008] Pikuleva, I.A.; Mast, N.; Liao, W.L.; Turko, I.V. Studies of membrane topology of mitochondrial cholesterol hydroxylases CYPs 27A1 and 11A1 (2008), Lipids, 43, 1127-1132.
[Teplyuk 2009] Teplyuk, N.M.; Zhang, Y.; Lou, Y.; Hawse, J.R.; Hassan, M.Q.; Teplyuk, V.I.; Pratap, J.; Galindo, M.; Stein, J.L.; Stein, G.S.; Lian, J.B.; van Wijnen, A.J. The osteogenic transcription factor runx2 controls genes involved in sterol/steroid metabolism, including CYP11A1 in osteoblasts (2009), Mol. Endocrinol., 23, 849-861.
[Irving-Rodgers 2009] Irving-Rodgers, H.F.; Harland, M.L.; Sullivan, T.R.; Rodgers, R.J. Studies of granulosa cell maturation in dominant and subordinate bovine follicles: novel extracellular matrix focimatrix is co-ordinately regulated with cholesterol side-chain cleavage CYP11A1 (2009), Reproduction, 137, 825-834.
[Slominski 2010] Slominski, A.T.; Janjetovic, Z.; Fuller, B.E.; Zmijewski, M.A.; Tuckey, R.C.; Nguyen, M.N.; Sweatman, T.; Li, W.; Zjawiony, J.; Miller, D.; Chen, T.C.; Lozanski, G.; Holick, M.F. Products of vitamin D3 or 7-dehydrocholesterol metabolism by cytochrome P450scc show anti-leukemia effects, having low or absent calcemic activity (2010), PLoS ONE, 5, e9907.
[Schiffler 2011] Schiffler, B.; Zoellner, A.; Bernhardt, R. Kinetic and optical biosensor study of adrenodoxin mutant AdxS112W displaying an enhanced interaction towards the cholesterol side chain cleavage enzyme (CYP11A1) (2011), Eur. Biophys. J., 40, 1275-1282.
[Mast 2011] Mast, N.; Annalora, A.; Lodowski, D.; Palczewski, K.; Stout, C.; Pikuleva, I. Structural basis for three-step sequential catalysis by the cholesterol side chain cleavage enzyme CYP11A1 (2011), J. Biol. Chem., 286, 5607-5613.
[Davydov 2015] Davydov, R.; Strushkevich, N.; Smil, D.; Yantsevich, A.; Gilep, A.; Usanov, S.; Hoffman, B.M. Evidence that compound I is the active species in both the hydroxylase and lyase steps by which P450scc converts cholesterol to pregnenolone EPR/ENDOR/cryoreduction/annealing Studies (2015), Biochemistry, 54, 7089-7097 .
[Kubeil 2016] Kubeil, C.; Yeung, J.; Tuckey, R.; Rodgers, R.; Martin, L. Membrane-mediated protein-protein interactions of cholesterol side-chain cleavage cytochrome P450 with its associated electron transport proteins (2016), ChemPlusChem, 81, 995-1002 .
[Efimova 2017] Efimova, V.S.; Isaeva, L.V.; Makeeva, D.S.; Rubtsov, M.A.; Novikova, L.A. Expression of cholesterol hydroxylase/lyase system proteins in yeast S. cerevisiae cells as a self-processing polyprotein (2017), Mol. Biotechnol., 59, 394-406 .